Pathway figure: Metabolic pathways leading to volatile C6-C1, C6-C2, and C6-C3 compounds in petunia petals
Paper: CCoAOMT Down-Regulation Activates Anthocyanin Biosynthesis in Petunia. Nur Fariza M. Shaipulah, et al. Plant Physiol. 2016 Feb;170(2):717-731. PMC4734575, F1

Caption: Metabolic pathways leading to volatile C6-C1, C6-C2, and C6-C3 compounds in petunia petals. The phenylpropene pathway is shaded gray, and the CCoAOMT reaction is illustrated in boldface letters. 4-Coumaryl-CoA is the precursor for flavonoid/anthocyanin biosynthesis. Solid arrows indicate established biochemical steps, while broken arrows represent hypothetical steps. Stacked arrows illustrate the involvement of multiple enzymatic reactions. 4CL, 4-Coumarate-CoA ligase; BPBT, benzoyl-CoA:benzyl alcohol/phenylethanol benzoyltransferase; BSMT, S-adenosyl-l-Met:benzoic acid/salicylic acid methyltransferase; C4H, cinnamate-4-hydrolase; CCR, cinnamoyl-CoA reductase; CFAT, coniferylalcohol acetyltransferase; DFR, dihydroflavonol reductase; EGS, eugenol synthase; IGS, isoeugenol synthase; PAAS, phenylacetaldehyde synthase.
